Dibucaine
Equus caballus, Comparative Toxicogenomics Database, MeSH D003992

Effects on cell and tissue processes:
- Dibucaine results in decreased cholinesterase activity, in Plasma (PMID 32795450)
